HPGD
Organism: Homo sapiens

Complexes listed under this subunit:
1. HPGD x2 [PDB; PDB:8cvn, PDB:8fd8, PDB:8cwl]